# linalool 8-monooxygenase
EC 1.14.14.84
Class: Oxidoreductases > Acting on paired donors, with incorporation or reduction of molecular oxygen > With reduced flavin or flavoprotein as one donor, and incorporation of one atom of oxygen into the other donor
Systematic name: linalool,[reduced NADPH---hemoprotein reductase]:oxygen oxidoreductase (8-hydroxylating)
Also called: P-450lin; CYP111

[Reaction]
linalool + 2 [reduced NADPH---hemoprotein reductase] + 2 O2 = (6E)-8-oxolinalool + 2 [oxidized NADPH---hemoprotein reductase] + 3 H2O (overall reaction)
(1a) linalool + [reduced NADPH---hemoprotein reductase] + O2 = (6E)-8-hydroxylinalool + [oxidized NADPH---hemoprotein reductase] + H2O
(1b) (6E)-8-hydroxylinalool + [reduced NADPH---hemoprotein reductase] + O2 = (6E)-8-oxolinalool + [oxidized NADPH---hemoprotein reductase] + 2 H2O

[Reactions in KEGG]
Linalool + 2 [Reduced NADPH---hemoprotein reductase] + 2 Oxygen <=> (6E)-8-Oxolinalool + 2 [Oxidized NADPH---hemoprotein reductase] + 3 H2O (R09925)
Linalool + [Reduced NADPH---hemoprotein reductase] + Oxygen <=> (6E)-8-Hydroxylinalool + [Oxidized NADPH---hemoprotein reductase] + H2O (R04366)
(+)-Linalool + [Reduced NADPH---hemoprotein reductase] + Oxygen <=> (6E)-8-Hydroxylinalool + [Oxidized NADPH---hemoprotein reductase] + H2O (R09922)
(-)-Linalool + [Reduced NADPH---hemoprotein reductase] + Oxygen <=> (6E)-8-Hydroxylinalool + [Oxidized NADPH---hemoprotein reductase] + H2O (R09923)
(6E)-8-Hydroxylinalool + [Reduced NADPH---hemoprotein reductase] + Oxygen <=> (6E)-8-Oxolinalool + [Oxidized NADPH---hemoprotein reductase] + 2 H2O (R09924)

[Substrates]
linalool; [reduced NADPH---hemoprotein reductase]; O2; (6E)-8-hydroxylinalool

[Products]
(6E)-8-oxolinalool; [oxidized NADPH---hemoprotein reductase]; H2O; (6E)-8-hydroxylinalool

[Pathways]
Monoterpenoid biosynthesis (map00902)
Biosynthesis of secondary metabolites (map01110)

[Comment]
A cytochrome P-450 (heme-thiolate) protein found in plants. The secondary electron donor is a specific [2Fe-2S] ferredoxin from the same bacterial strain.

[Orthologs]
linalool 8-monooxygenase (linC, CYP111A, K05525)

[History]
EC 1.14.14.84 created 1989 as EC 1.14.99.28, transferred 2012 to EC 1.14.13.151, transferred 2018 to EC 1.14.14.84

[References]
Ullah AJ et al. Protein components of a cytochrome P-450 linalool 8-methyl hydroxylase. J Biol Chem 265:1345-51 (1990) PMID:2295633
Ropp JD et al. Cloning and expression of a member of a new cytochrome P-450 family: cytochrome P-450lin (CYP111) from Pseudomonas incognita. J Bacteriol 175:6028-37 (1993) PMID:8376348
